Variant: ASAH1 deficiency
KEGG variant 427v1, Homo sapiens
Type: Loss of function
Gene: ASAH1  N-acylsphingosine amidohydrolase 1

Variations
mutations; OmimVar: 613468

Networks
Sphingolipid degradation (nt06014)

Diseases
Farber lipogranulomatosis (H00138)

References
Koch J et al. Molecular cloning and characterization of a full-length complementary DNA encoding human acid ceramidase. Identification Of the first molecular lesion causing Farber disease. J Biol Chem 271:33110-5 (1996) PMID:8955159
